Organism: Homo sapiens
Source: miRTarBase
Content: experimentally tested microRNA to target interactions; genes are those of the organism named

Weak evidence from HITS-CLIP, PMID 21572407 (1):
TMEM184B

Weak evidence from HITS-CLIP, PMID 23313552 (4):
- C3orf36 (chromosome 3 putative open reading frame 36)
- MGRN1 (mahogunin ring finger 1)
- NSD1 (nuclear receptor binding SET domain protein 1)
- CDKN2B (cyclin dependent kinase inhibitor 2B)

Weak evidence from HITS-CLIP, PMID 23824327 (5):
SLC5A7, B3GALT5, PPM1A, GABRB2, SUB1

Weak evidence from HITS-CLIP, PMID 27418678 (2):
LRTM2, THRB

Weak evidence from PAR-CLIP, HITS-CLIP, PMID 21572407 (1):
ITGA1

Weak evidence from PAR-CLIP, PMID 20371350 (3):
- F2R (coagulation factor II thrombin receptor)
- SLC71A1 (solute carrier family 71 member 1)
- LRRC58 (leucine rich repeat containing 58)

Weak evidence from PAR-CLIP, PMID 21572407 (9):
EHD3, FGFRL1, GOLIM4, GPBP1L1, KATNAL1, LMNB2, RAP2C, SLC7A2, VMA21

Weak evidence from PAR-CLIP, PMID 22012620 (3):
ESCO2, LRPAP1, TXNL1

Weak evidence from PAR-CLIP, PMID 22100165 (5):
- PIP4K2C (phosphatidylinositol-5-phosphate 4-kinase type 2 gamma)
- PRSS12 (serine protease 12)
- CCDC88C (coiled-coil and HOOK domain protein 88C)
- TRIM13 (tripartite motif containing 13)
- ATP13A4 (ATPase 13A4)

Weak evidence from PAR-CLIP, PMID 23446348 (8):
NLRP9 HYCC2 GALNT6 SH3BP4 MAP7D1 YWHAZ KCTD21 ARPP19

Weak evidence from PAR-CLIP, PMID 23592263 (12):
FOXN3, MDM4, PKM, SOD2, PLEC, NIN, LONRF1, SCD, FAM199X, IVNS1ABP, BTG2, CDKN1A

Weak evidence from PAR-CLIP, PMID 26701625 (12):
VPS35, AFMID, MAFK, CALM3, LATS2, IST1, SMAD5, ARL2, GET3, CLU, SHANK3, RBCK1

microRNA: hsa-miR-3659
